# CLRN1
Organism: Homo sapiens
Identifier: P58418
Protein name: Clarin-1

Regulation collected from pathway and interaction resources:
1. AR (Androgen receptor) regulates transcription of CLRN1 [HTRIdb; PMID 20610535]
2. Binding partners, no direction known: MYO7A [SPIKE; PMID 12080385]

Intercellular roles and location: adhesion, cell adhesion, cell surface, intracellular, plasma membrane, transmembrane